Ceftizoxime sodium (JP18/USP)
KEGG drug D00923
Also called: Cefizox (TN); Epocelin (TN)

## Properties
Formula: C13H12N5O5S2. Na
Exact mass: 405.0178
Mol weight: 405.39

## Efficacy
Antibacterial, Cell wall biosynthesis inhibitor

## Targets
penicillin binding protein

## Pathways of the targets
Peptidoglycan biosynthesis (ko00550)

## Metabolism
Transporter: SLC22A8

## Class
Antibacterial
DG01710  beta-Lactam antibiotic
DG01714  Cephalosporin skeleton group
DG01488  Cephem
DG01776  Third-generation cephalosporin
DG01804  Oxyimino beta-lactam
Transporter substrate
DG02860  SLC22A8 substrate

## Classification
Anatomical Therapeutic Chemical (ATC) classification > J ANTIINFECTIVES FOR SYSTEMIC USE > J01 ANTIBACTERIALS FOR SYSTEMIC USE > J01D OTHER BETA-LACTAM ANTIBACTERIALS > J01DD Third-generation cephalosporins > J01DD07 Ceftizoxime
Therapeutic category of drugs in Japan > 6  Agents against pathologic organisms and parasites > 61  Antibiotics > 613  Acting mainly on gram-positive and gram-negative bacteria > 6132  Cephem antibioitics
Drug groups > Antibacterial > DG01710  beta-Lactam antibiotic > DG01714  Cephalosporin skeleton group > DG01488  Cephem > DG00576  Ceftizoxime
Drug groups > Antibacterial > DG01776  Third-generation cephalosporin > DG00576  Ceftizoxime
Drug groups > Antibacterial > DG01804  Oxyimino beta-lactam > DG00576  Ceftizoxime
Drug groups > Transporter substrate > DG02860  SLC22A8 substrate
Drug classes > Antibacterial > DG01488  Cephem
Antimicrobials > Antibacterials > Cell wall biosynthesis inhibitor, beta-lactam > Third-generation cephalosporin
Drugs listed in the Japanese Pharmacopoeia > Chemicals
Drug metabolizing enzymes and transporters [br08309.html] > Drug transporters

## Comment
Same as: C08118
Therapeutic category: 6132
ATC code: J01DD07
Chemical structure group: DG00576
Product (DG00576): D00923<JP>

## Cross-references
CAS: 68401-82-1
PubChem: 7847986
ChEBI: 3512
LigandBox: D00923
NIKKAJI: J18.749F
